# PROP1 (PROP paired-like homeobox 1)

Organism: Homo sapiens
Source: HTRIdb
Content: experimentally verified transcription factor binding to human genes, grouped by technique and paper

Chromatin Immunoprecipitation, PMID 18653712 (1):
POU1F1
